Organism: Pseudomonadaceae
Source: RegPrecise 3
Regulator type: Transcription factor
Regulation mode: repressor
Genomes: Azotobacter vinelandii AvOP (7 genes); Pseudomonas putida KT2440 (20 genes); Pseudomonas aeruginosa PAO1 (16 genes); Pseudomonas fluorescens Pf-5 (18 genes); Pseudomonas syringae pv. tomato str. DC3000 (13 genes); Pseudomonas stutzeri A1501 (18 genes); Pseudomonas entomophila L48 (18 genes); Pseudomonas mendocina ymp (20 genes)
Most common sites: ACTGTATATAATCCCAGT, ACTGTATAAATAACCAGA, ACTGAAAATTTATCCAGC, ACTGTCTACTTATACAGT, ACTGTATAAAAAGACAGA, ACTGAAAATATATCCAGC

Regulated gene orthologs, most conserved first:
- lexA (SOS-response repressor and protease LexA (EC 3.4.21.88)): 8 of 8 genomes (Avin_14510, PP2143, PA3007, PFL_1949, PSPTO3510, PST_1734, PSEEN3721, Pmen_1587)
- sulA (Cell division inhibitor sulA): 8 of 8 genomes (Avin_14500, PP2142, PA3008, PFL_1948, PSPTO3511, PST_1733, PSEEN3722, Pmen_1586)
- recN (DNA repair protein RecN): 8 of 8 genomes (Avin_42990, PP4729, PA4763, PFL_0825, PSPTO4507, PST_3329, PSEEN0776, Pmen_3626)
- dinG (ATP-dependent helicase DinG/Rad3): 8 of 8 genomes (Avin_19450, PP1125, PA1045, PFL_1279, PSPTO4120, PST_1523, PSEEN1273, Pmen_1427)
- recA (Recombinase A): 8 of 8 genomes (Avin_38560, PP1629, PA3617, PFL_1231, PSPTO4033, PST_1508, PSEEN4128, Pmen_3015)
- recX (Regulatory protein RecX): 8 of 8 genomes (Avin_38550, PP1630, PA3616, PFL_1232, PSPTO4032, PST_1509, PSEEN4127, Pmen_3014)
- PF04055 (DNA repair photolyase): 7 of 8 genomes (PP0099, PA0069, PFL_0057, PSPTO5254, PST_4159, PSEEN0052, Pmen_4466)
- yebG (SOS regulon DNA damage-inducible protein): 7 of 8 genomes (PP4616, PA3413, PFL_0975, PSPTO1197, PST_3169, PSEEN4605, Pmen_3241)
- PF08774 (Hypothetical protein, restriction endonuclease-like VRR-NUC domain): 7 of 8 genomes (PP2838, PA1865, PFL_3199, PSPTO3272, PST_2108, PSEEN2643, Pmen_4110)
- PF07130 (Conserved hypothetical protein): 7 of 8 genomes (PP4616, PA3413, PFL_0975, PSPTO1197, PST_3169, PSEEN4605, Pmen_3241)
- COG1199 (Rad3-related DNA helicases): 6 of 8 genomes (PP2839, PA1866, PFL_3198, PST_2107, PSEEN2644, Pmen_4111)
- topB (DNA topoisomerase III (EC 5.99.1.2)): 5 of 8 genomes (Avin_27190, PP4019, PSPTO2478, PST_2913, PSEEN2193)
- PA0922 (Predicted replication protein): 5 of 8 genomes (PP2109, PA0922, PFL_4224, PSEEN3760, Pmen_2106)
- PSEEN2356 (Radical SAM domain protein): 5 of 8 genomes (PP2924, PFL_2524, PST_3962, PSEEN2356, Pmen_4146)
- PSEEN2355 (Domain often clustered or fused with uracil-DNA glycosylase): 5 of 8 genomes (PP2923, PFL_2525, PST_3963, PSEEN2355, Pmen_4147)
- PF07867 (Conserved hypothetical protein): 4 of 8 genomes (PP2452, PFL_2098, PSPTO2365, PSEEN1950)
- imuA (Predicted RecA/RadA recombinase): 3 of 8 genomes (PA0671, PST_2344, Pmen_1936)
- dinB (DNA polymerase IV (EC 2.7.7.7)): 2 of 8 genomes (PP1203, PSEEN4107)
- uvrB (Excinuclease ABC subunit B): 2 of 8 genomes (PP1974, PSEEN1636)
- imuB (DNA polymerase-like protein PA0670): 2 of 8 genomes (PA0670, Pmen_1935)
- dnaE2 (DNA polymerase III alpha subunit (EC 2.7.7.7)): 2 of 8 genomes (PA0669, Pmen_1934)
- umuD (DNA polymerase V, subunit UmuD): 2 of 8 genomes (PFL_4691, PSPTOA0002)
- ruvC (Crossover junction endodeoxyribonuclease RuvC (EC 3.1.22.4)): 2 of 8 genomes (PST_2810, Pmen_1270)
- ruvA (Holliday junction DNA helicase RuvA): 2 of 8 genomes (PST_2809, Pmen_1271)
- ruvB (Holliday junction DNA helicase RuvB): 2 of 8 genomes (PST_2808, Pmen_1272)
- PA2288 (Hypothetical protein): 1 of 8 genomes (PA2288)
- umuC (DNA polymerase V, subunit UmuC): 1 of 8 genomes (PFL_4692)
- PFL_4225 (Hypothetical protein, putative peptidase): 1 of 8 genomes (PFL_4225)

Regulog: LexA - Pseudomonadaceae
Biological process: SOS response
Effector: DNA damage
Regulator family: LexA
